# Lipoamide acyltransferase component of branched-chain alpha-keto acid dehydrogenase complex, mitochondrial (gene DBT, UniProt P11182, HMDBP03078, locus 1p31); also called BCKAD-E2, BCKADE2, Branched-chain alpha-keto acid dehydrogenase complex component E2, Dihydrolipoamide acetyltransferase component of branched-chain alpha-keto acid dehydrogenase complex, Dihydrolipoamide branched chain transacylase, Dihydrolipoyllysine-residue (2-methylpropanoyl)transferase

Organism: Homo sapiens
Type: enzyme
EC: 2.3.1.168
Location: Mitochondrion matrix
General function: Involved in acyltransferase activity
Specific function: The branched-chain alpha-keto dehydrogenase complex catalyzes the overall conversion of alpha-keto acids to acyl-CoA and CO(2). It contains multiple copies of three enzymatic components: branched-chain alpha-keto acid decarboxylase (E1), lipoamide acyltransferase (E2) and lipoamide dehydrogenase (E3).
Domains: Biotin_lipoyl (PF00364), 2-oxoacid_dh (PF00198), E3_binding (PF02817)

## Reactions
Isobutyryl-CoA+enzyme N(6)-(dihydrolipoyl)lysine = Coenzyme A+enzyme N(6)-(S-(2-methylpropanoyl)dihydrolipoyl)lysine (experimental data)

## Associated metabolites
Isovaleryl-CoA; Isobutyryl-CoA; 2-Methylbutyryl-CoA; Dihydrolipoamide; Butyryl-CoA; Coenzyme A; S-(3-Methylbutanoyl)-dihydrolipoamide-E; S-(2-Methylpropionyl)-dihydrolipoamide-E; S-(2-Methylbutanoyl)-dihydrolipoamide; (R)-Lipoic acid; Palmityl-CoA; Heptadecanoyl CoA; Stearoyl-CoA; Eicosanoyl-CoA; Acetyl-CoA; Propionyl-CoA; Pentanoyl-CoA; Heptanoyl-CoA; Octanoyl-CoA; Nonanoyl-CoA; Decanoyl-CoA (n-C10:0CoA); Undecanoyl-CoA; Lauroyl-CoA; Tetracosanoyl-CoA; Crotonoyl-CoA; Glutaconyl-CoA; trans-2-Hexenoyl-CoA; (2E)-Octenoyl-CoA; (2E)-Decenoyl-CoA; (2E)-Tetradecenoyl-CoA; 3Z-dodecenoyl-CoA; (2E)-Dodecenoyl-CoA; 2-Methylhexanoyl-CoA; Pristanoyl-CoA; Acrylyl-CoA; (2E)-Hexadecenoyl-CoA; trans-Octadec-2-enoyl-CoA; Hexanoyl-CoA

## Pathways
2-Methyl-3-Hydroxybutryl CoA Dehydrogenase Deficiency (SMP00137); 3-Hydroxy-3-Methylglutaryl-CoA Lyase Deficiency (SMP00138); 3-hydroxyisobutyric acid dehydrogenase deficiency (SMP00521); 3-hydroxyisobutyric aciduria (SMP00522); 3-Methylcrotonyl Coa Carboxylase Deficiency Type I (SMP00237); 3-Methylglutaconic Aciduria Type I (SMP00139); 3-Methylglutaconic Aciduria Type III (SMP00140); 3-Methylglutaconic Aciduria Type IV (SMP00141); Beta-Ketothiolase Deficiency (SMP00173); Isobutyryl-coa dehydrogenase deficiency (SMP00523); Isovaleric acidemia (SMP00524); Isovaleric Aciduria (SMP00238); Maple Syrup Urine Disease (SMP00199); Methylmalonate Semialdehyde Dehydrogenase Deficiency (SMP00384); Methylmalonic Aciduria (SMP00200); Propionic Acidemia (SMP00236); Threonine and 2-Oxobutanoate Degradation (SMP00452); Valine, leucine and isoleucine degradation (map00280); Valine, leucine and isoleucine degradation (map00280)

## Gene Ontology
Biological process: fatty-acyl-CoA biosynthetic process; branched-chain amino acid catabolic process; cellular nitrogen compound metabolic process
Cellular component: mitochondrial alpha-ketoglutarate dehydrogenase complex; mitochondrial nucleoid; microtubule cytoskeleton
Function: dihydrolipoyllysine-residue (2-methylpropanoyl)transferase activity; cofactor binding; protein binding; acyltransferase activity; transferase activity, transferring acyl groups other than amino-acyl groups; transferase activity, transferring acyl groups; transferase activity; catalytic activity; binding
Molecular function: cofactor binding; dihydrolipoyllysine-residue (2-methylpropanoyl)transferase activity
Process: acyl-coa metabolic process; metabolic process; cofactor metabolic process; fatty-acyl-coa metabolic process; fatty-acyl-coa biosynthetic process; coenzyme metabolic process; cellular metabolic process

## References
PMID 14702039, PMID 15489334, PMID 16710414, PMID 19608861, PMID 7918575, PMID 1420314, PMID 3245861, PMID 2708389, PMID 2742576, PMID 2837277, PMID 1429740, PMID 11839747, PMID 1847055, PMID 9621512